RHEA:56760: 24,25-dihydrolanosterol + 6 reduced [2Fe-2S]-[ferredoxin] + 3 O2 + 5 H(+) = 4,4-dimethyl-8,14-cholestadien-3beta-ol + formate + 6 oxidized [2Fe-2S]-[ferredoxin] + 4 H2O

Participants:
- 24,25-dihydrolanosterol: CHEBI:28113; formula C30H52O, charge 0; SMILES CC(C)CCC[C@@H](C)[C@H]1CC[C@@]2(C)C3=C(CC[C@]12C)[C@@]1(C)CC[C@H](O)C(C)(C)[C@@H]1CC3
- 6 x reduced [2Fe-2S]-[ferredoxin]: GENERIC:10001; reactive part [2Fe-2S](1+) (CHEBI:33738)
- 3 x O2 [dioxygen]: CHEBI:15379; formula O2, charge 0; SMILES O=O
- 5 x H(+) [hydron]: CHEBI:15378; formula H, charge 1; SMILES [H+]
- 4,4-dimethyl-8,14-cholestadien-3beta-ol [4,4-dimethyl-8,14-cholestadien-3β-ol]: CHEBI:78904; formula C29H48O, charge 0; SMILES CC(C)CCC[C@@H](C)[C@H]1CC=C2C3=C(CC[C@@]21C)[C@@]1(C)CC[C@H](O)C(C)(C)[C@@H]1CC3
- formate: CHEBI:15740; formula CHO2, charge -1; SMILES O=C[O-]
- 6 x oxidized [2Fe-2S]-[ferredoxin]: GENERIC:10000; reactive part [2Fe-2S](2+) (CHEBI:33737)
- 4 x H2O [water]: CHEBI:15377; formula H2O, charge 0; SMILES O
Reaction SMILES (left to right): [H][C@@]12CCC3=C(CC[C@@]4(C)[C@@]3(C)CC[C@]4([H])[C@H](C)CCCC(C)C)[C@@]1(C)CC[C@H](O)C2(C)C.S1[Fe]S[Fe+]1.S1[Fe]S[Fe+]1.S1[Fe]S[Fe+]1.S1[Fe]S[Fe+]1.S1[Fe]S[Fe+]1.S1[Fe]S[Fe+]1.O=O.O=O.O=O.[H+].[H+].[H+].[H+].[H+]>>[H][C@@]12CC/C3=C(/CC[C@@]4(C)C3=CC[C@]4([H])[C@H](C)CCCC(C)C)[C@@]1(C)CC[C@H](O)C2(C)C.[H]C(=O)[O-].S1[Fe+]S[Fe+]1.S1[Fe+]S[Fe+]1.S1[Fe+]S[Fe+]1.S1[Fe+]S[Fe+]1.S1[Fe+]S[Fe+]1.S1[Fe+]S[Fe+]1.[H]O[H].[H]O[H].[H]O[H].[H]O[H]
Status: approved, chemically balanced.
Specific form of: a 14alpha-methyl steroid + 6 reduced [2Fe-2S]-[ferredoxin] + 3 O2 + 5 H(+) = a Delta(14) steroid + formate + 6 oxidized [2Fe-2S]-[ferredoxin] + 4 H2O (RHEA:56752)

Literature: PMID:10430874
